UDP-L-arabinofuranose + Arabinan <=> Arabinan + UDP
KEGG reaction R03078

## Equation
UDP-L-arabinofuranose + Arabinan <=> Arabinan + UDP

## Compounds
  UDP (C00015, C9H14N2O12P2)
  Arabinan (C02474, (C15H24O12)n)
  UDP-L-arabinofuranose (C18094, C14H22N2O16P2)

## Substrate-product pairs
  UDP / UDP-L-arabinofuranose (RC00005)
  Arabinan / UDP-L-arabinofuranose (RC02748)

## Pathways
  Amino sugar and nucleotide sugar metabolism (map00520)
  Metabolic pathways (map01100)
